KCNJ11: pathway-derived functional interactions
Reactome functional interaction network. Organism: Homo sapiens.

KCNJ11 is acted on by [activation] PRKACA, PRKACB, PRKACG, RAPGEF3, RAPGEF4.
KCNJ11 is functionally linked, without direction, to [same complex] ABCC8, ABCC9.